EC 3.4.21.64: peptidase K

Other names: endopeptidase K; proteinase K; Tritirachium album proteinase K; Tritirachium alkaline proteinase
Class: Hydrolases (EC 3.-.-.-) > Acting on peptide bonds (peptidases) (EC 3.4.-.-) > Serine endopeptidases (EC 3.4.21.-)
Reaction catalysed:
- Hydrolysis of keratin, and of other proteins with subtilisin-like specificity. Hydrolyzes peptide amides
Comments:
- From the mold Tritirachium album Limber.
- Contains two disulfide bridges and one free Cys near the active site His.
- Belongs to peptidase family S8.
- Formerly EC 3.4.4.16 and EC 3.4.21.14.
Cofactors recorded on its proteins: Ca(2+) (1)

Swiss-Prot proteins (1 in 1 organisms):
- Parengyodontium album (Tritirachium album): PROK (P06873)
